Increase, Cell death leads to Parkinsonian motor deficits
Key event relationship 2706, AOP-Wiki
Upstream event: Increase, Cell death
Downstream event: Parkinsonian motor deficits

Part of:
- Calcium overload in dopaminergic neurons of the substantia nigra leading to parkinsonian motor deficits (AOP 464)